A lipid-related gene of Rattus norvegicus (LIPID MAPS Proteome Database).

Summary: binds polychlorinated biphenyls [RGD, Feb 2006]
Function: Binds phosphatidylcholine, phosphatidylinositol, polychlorinated biphenyls (PCB) and weakly progesterone, potent inhibitor of phospholipase A2.
Induction: By glucocorticoids.
Similarity: Belongs to the secretoglobin family
Subcellular Location: Secreted.
Subunit: Homodimer; antiparallel disulfide-linked.
Tissue Specificity: Clara cells (nonciliated cells of the surface epithelium of the pulmonary airways).
GO function: binding (IPI); phospholipase A2 inhibitor activity (IEA)
GO process: negative regulation of T cell proliferation (IEA); negative regulation of interferon-gamma production (IEA); negative regulation of interleukin-13 production (IEA); negative regulation of interleukin-4 production (IEA); negative regulation of interleukin-5 production (IEA); negative regulation of transcription from RNA polymerase II promoter (IEA); regulation of inflammatory response (IEA); regulation of mRNA stability (IEA); response to cytokine (IMP); response to drug (IEP); response to fibroblast growth factor (IEP); response to glucocorticoid (IEP); response to lipopolysaccharide (IEP); response to organic substance (IEP); response to ozone (IEP); response to silicon dioxide (IEP); response to xenobiotic stimulus (IEP)
GO component: cytoplasm (IDA); endoplasmic reticulum (IDA); extracellular space (IDA); nuclear envelope (IDA); rough endoplasmic reticulum (IDA); secretory granule (IDA)
Domains: Secretoglobin; Uteroglobin

This is Scgb1a1, secretoglobin, family 1A, member 1 (uteroglobin) (Rattus norvegicus).